# Zinc finger Ran-binding domain-containing protein 2 (gene ZRANB2, UniProt O95218, HMDBP10911, locus 1p31); also called Zinc finger protein 265, Zinc finger, splicing

Organism: Homo sapiens
Location: Nucleus
General function: Involved in zinc ion binding
Specific function: Splice factor required for alternative splicing of TRA2B/SFRS10 transcripts. May interfere with constitutive 5'- splice site selection
Domains: zf-RanBP (PF00641)

## Associated metabolites
Zinc

## Gene Ontology
Component: intracellular; cell part
Function: cation binding; zinc ion binding; transition metal ion binding; binding; metal ion binding; ion binding

## References
PMID 15489334, PMID 16710414, PMID 19608861, PMID 18669648, PMID 19690332, PMID 15302935, PMID 17081983, PMID 18187866, PMID 19413330, PMID 11230166, PMID 17525332, PMID 18220336, PMID 17287340, PMID 18318008, PMID 19007248, PMID 19367720, PMID 9931435, PMID 11448987, PMID 16982639, PMID 12657633